L-methionine biosynthesis via salvage pathway in Nitratidesulfovibrio vulgaris (strain DP4) (Desulfovibrio vulgaris)

Class: Amino-acid biosynthesis

Sub-pathway: L-methionine from S-methyl-5-thio-alpha-D-ribose 1-phosphate
Step 1 of 6: Methylthioribose-1-phosphate isomerase, gene mtnA (Dvul_2877), UniProt A1VHH2, EC 5.3.1.23
  5-(methylsulfanyl)-alpha-D-ribose 1-phosphate = 5-(methylsulfanyl)-D-ribulose 1-phosphate [RHEA:19989]
  Function: Catalyzes the interconversion of methylthioribose-1-phosphate (MTR-1-P) into methylthioribulose-1-phosphate (MTRu-1-P).
  Evidence for the pathway: by sequence model
